UBE2A: pathway-derived functional interactions
Reactome functional interaction network. Organism: Homo sapiens.

UBE2A acts on and is acted on by [catalysis, same complex, shared input] RPS27A, UBA52, UBB, UBC.
UBE2A is acted on by [catalysis, same complex, shared input] BTRC, CCNF, CUL1, DTX3L, FBXL12, FBXL13, FBXL14, FBXL15, FBXL16, FBXL18, FBXL19, FBXL20, FBXL21P, FBXL22, FBXL3, FBXL4, FBXL5, FBXL7, FBXL8, FBXO10, FBXO11, FBXO15, FBXO17, FBXO2, FBXO21, FBXO22, FBXO27, FBXO30, FBXO31, FBXO32, FBXO4, FBXO40, FBXO41, FBXO44, FBXO6, FBXO7, FBXO9, FBXW10, FBXW11, FBXW12, FBXW2, FBXW4, FBXW5, FBXW7, FBXW8, FBXW9, HECTD2, HERC5, HERC6, HUWE1, LMO7, LONRF1, MIB2, MYLIP, NEDD4L, RBBP6, RBCK1, RBX1, RLIM, RNF114, RNF115, RNF144B, RNF19A, RNF19B, RNF213, RNF217, SIAH1, SIAH2, SKP1, SKP2, SMURF2, SPSB1, TRIM21, TRIM36, TRIM69, TRIP12, UBR2, UNKL, WSB1, ZNRF1, ZNRF2.
UBE2A is functionally linked, without direction, to [same complex, shared input] CDC73, CTR9, H2BC1, H2BC11, H2BC12, H2BC13, H2BC14, H2BC15, H2BC17, H2BC3, H2BC4, H2BC5, H2BC9, LEO1, PAF1, RNF20, RNF40, RTF1, SKIC8, WAC.
UBE2A is functionally linked, without direction, to [shared input] UBA1.